A lipid-related gene of Rattus norvegicus (LIPID MAPS Proteome Database).

EC Number: 6.2.1.3
Summary: catalyzes the ligation of a fatty acid to produce acyl Co-A; acts on a wide range of fatty acids with preferential activity for arachidonate and eicosapentaenoate; plays a role in fatty acid metabolism [RGD, Feb 2006]
Biophysicochemical Properties: Kinetic parameters: KM=34 uM for ATP ; KM=4.1 uM for CoA ; KM=5.4 uM for palmitate ; KM=19.5 uM for oleate ; KM=10 uM for arachidonate ; Vmax=2800 nmol/min/mg enzyme with palmitate as substrate ; Vmax=673 nmol/min/mg enzyme with oleate as substrate ; Vmax=4200 nmol/min/mg enzyme with arachidonate as substrate ;
Catalytic Activity: ATP + a long-chain fatty acid + CoA = AMP + diphosphate + an acyl-CoA.
Cofactor: Name=Mg(2+); Xref=ChEBI:CHEBI:18420; Evidence= ;
Function: Activation of long-chain fatty acids for both synthesis of cellular lipids, and degradation via beta-oxidation. Preferentially uses arachidonate and eicosapentaenoate as substrates.
Similarity: Belongs to the ATP-dependent AMP-binding enzyme family
KEGG pathways: Adipocytokine signaling pathway; beta-Oxidation, acyl-CoA synthesis; Fatty acid biosynthesis; Fatty acid degradation; Fatty acid metabolism; Metabolic pathways; Peroxisome; PPAR signaling pathway
Reactome pathways: Fatty acid, triacylglycerol, and ketone body metabolism; Fatty Acyl-CoA Biosynthesis; Metabolism; Metabolism of lipids and lipoproteins; Synthesis of very long-chain fatty acyl-CoAs; Triglyceride Biosynthesis
GO function: arachidonate-CoA ligase activity (IEA); ATP binding (IEA); long-chain fatty acid-CoA ligase activity (IDA); very long-chain fatty acid-CoA ligase activity (IEA)
GO process: dendritic spine development (IMP); embryonic process involved in female pregnancy (IEA); fatty acid metabolic process (TAS); fatty acid transport (IGI); lipid biosynthetic process (IEA); long-chain fatty acid metabolic process (IDA); negative regulation of prostaglandin secretion (IEA); positive regulation of cell growth (IEA); response to interleukin-15 (IEP); response to nutrient (IEP); triglyceride metabolic process (IGI)
GO component: extracellular vesicular exosome (IEA); lipid particle (IEA); mitochondrial membrane (IDA); neuronal cell body (IDA); peroxisome (IDA)
Domains: AMP-binding, conserved site; AMP-dependent synthetase/ligase

This is Acsl4, acyl-CoA synthetase long-chain family member 4 (Rattus norvegicus).